A KEGG ortholog group

Pathways:
  Choline metabolism in cancer (map05231)

Functional classification:
  KEGG Orthology (KO) > Brite Hierarchies > Protein families: signaling and cellular processes > Transporters
  Transporters > Solute carrier family (SLC) > SLC22: Organic cation/anion/zwitterion transporter
  Transporters > Major facilitator superfamily (MFS) > Organic acid transporters > Organic cation transporter (OCT) family

The ortholog described above: MFS transporter, OCT family, solute carrier family 22 (organic cation transporter), member 2
KEGG ortholog K08199
Symbol: SLC22A2, OCT2

Genes in model organisms:
  Homo sapiens (human): SLC22A2
  Mus musculus (house mouse): Slc22a2
  Rattus norvegicus (rat): Slc22a2
  Danio rerio (zebrafish): slc22a2

Cross-references:
  TC: 2.A.1.19.5 2.A.1.19.19 2.A.1.19.30

References:
  Okuda M et al. cDNA cloning and functional expression of a novel rat kidney organic cation transporter, OCT2. Biochem Biophys Res Commun 224:500-7 (1996) PMID:8702418
  Klaassen CD and Aleksunes LM. Xenobiotic, bile acid, and cholesterol transporters: function and regulation. Pharmacol Rev 62:1-96 (2010) doi:10.1124/pr.109.002014
